ModelSEED biochemistry: EC 1.2.4

53 reactions.

CO2 + 2-Hydroxyethyl-ThPP <=> Pyruvate + TPP + H+
  pyruvate:thiamin diphosphate acetaldehydetransferase (decarboxylating), rxn00011; EC 1.2.4.1, 2.2.1.6, 4.1.1.1; KEGG R00014; MetaCyc RXN-12583; also called pyruvate dehydrogenase E1 component alpha subunit; pyruvate:thiamin diphosphate acetaldehydetransferase
Pyruvate + H+ + Lipoamide <=> CO2 + S-Acetyldihydrolipoamide
  pyruvate:[dihydrolipoyllysine-residue acetyltransferase]-lipoyllysine 2-oxidoreductase (decarboxylating, acceptor-acetylating), rxn01242; EC 1.2.4.1; KEGG R01699; BiGG PDA1, PDHa; also called Pyruvate dehydrogenase E1 component subunit alpha; acceptor-acetylating); acetyltransferase]-lipoyllysine 2-oxidoreductase (decarboxylating,; pyruvate dehydrogenase E1 component, alpha subunit
Lipoamide + 2-Hydroxyethyl-ThPP <=> TPP + S-Acetyldihydrolipoamide
  R03270, rxn02342; EC 1.2.4.1; dG'0 0.4 +/- 0.5 kcal/mol (eQuilibrator); KEGG R03270; also called 2-(alpha-Hydroxyethyl)thiamine diphosphate:lipoamide; 2-oxidoreductase(decarboxylating and acceptor-acetylating); Pyruvate dehydrogenase (lipoamide), irreversible; Pyruvate dehydrogenase (lipoamide)irreversible
2-Hydroxyethyl-ThPP + Pyruvate-dehydrogenase-lipoate <=> TPP + Pyruvate-dehydrogenase-acetylDHlipoyl
  2-(alpha-hydroxyethyl)-TPP:[dihydrolipoyllysine-residue acetyltransferase]-lipoyllysine acetyltransferase, rxn22957; EC 1.2.4.1; MetaCyc RXN-12508
Pyruvate + H+ + Pyruvate-dehydrogenase-lipoate <=> CO2 + Pyruvate-dehydrogenase-acetylDHlipoyl
  pyruvate:[dihydrolipoyllysine-residue acetyltransferase]-lipoyllysine 2-oxidoreductase (decarboxylating, acceptor-acetylating), rxn25979; EC 1.2.4.1; MetaCyc RXN0-1134; also called MtPDC pyruvate dehydogenase complex); Pyruvate decarboxylase; Pyruvate dehydrogenase; Pyruvate dehydrogenase (lipoamide)
Pyruvate + H+ + Lipoamide <=> CO2 + S-Acetyldihydrolipoamide
  PYRUVATEDECARB-RXN.c, rxn28120; EC 1.2.4.1; KEGG R01699; BiGG PDA1, PDHa; also called Pyruvate dehydrogenase E1 component subunit alpha; acceptor-acetylating); acetyltransferase]-lipoyllysine 2-oxidoreductase (decarboxylating,; pyruvate dehydrogenase E1 component, alpha subunit; obsolete duplicate of rxn01242, rxn30179, rxn38276
Pyruvate + H+ + Pyruvate-dehydrogenase-lipoate <=> CO2 + Pyruvate-dehydrogenase-acetylDHlipoyl
  Pyruvate dehydrogenase (lipoamide), rxn28553; EC 1.2.4.1; MetaCyc RXN0-1134; also called MtPDC pyruvate dehydogenase complex); Pyruvate decarboxylase; Pyruvate dehydrogenase; Pyruvic dehydrogenase; obsolete duplicate of rxn25979, rxn28554, rxn38515
Pyruvate + H+ + Pyruvate-dehydrogenase-lipoate <=> CO2 + Pyruvate-dehydrogenase-acetylDHlipoyl
  Pyruvate dehydrogenase (lipoamide), rxn28554; EC 1.2.4.1; MetaCyc RXN0-1134; also called MtPDC pyruvate dehydogenase complex); Pyruvate decarboxylase; Pyruvate dehydrogenase; Pyruvic dehydrogenase; obsolete duplicate of rxn25979, rxn28553, rxn38515
Pyruvate + H+ + Lipoamide <=> CO2 + S-Acetyldihydrolipoamide
  Pyruvate dehydrogenase E1 component subunit alpha, mitochondrial, rxn30179; EC 1.2.4.1; KEGG R01699; BiGG PDA1, PDHa; also called Pyruvate dehydrogenase E1 component subunit alpha; acceptor-acetylating); acetyltransferase]-lipoyllysine 2-oxidoreductase (decarboxylating,; pyruvate dehydrogenase E1 component, alpha subunit; obsolete duplicate of rxn01242, rxn28120, rxn38276
Lipoamide + 2-Hydroxyethyl-ThPP <=> TPP + S-Acetyldihydrolipoamide
  pyruvate dehydrogenase E1 component alpha subunit, chloroplast, rxn31242; EC 1.2.4.1; dG'0 0.4 +/- 0.5 kcal/mol (eQuilibrator); KEGG R03270; also called 2-(alpha-Hydroxyethyl)thiamine diphosphate:lipoamide; 2-oxidoreductase(decarboxylating and acceptor-acetylating); Pyruvate dehydrogenase (lipoamide), irreversible; Pyruvate dehydrogenase (lipoamide)irreversible; obsolete duplicate of rxn02342, rxn34253, rxn34254
Pyruvate + TPP + H+ <=> CO2 + 2-Hydroxyethyl-ThPP
  pyruvate dehydrogenase E1 component alpha subunit, chloroplast, rxn31360; EC 1.2.4.1, 2.2.1.6, 4.1.1.1; KEGG R00014; MetaCyc RXN-12583; also called pyruvate dehydrogenase E1 component alpha subunit; pyruvate:thiamin diphosphate acetaldehydetransferase; pyruvate:thiamin diphosphate acetaldehydetransferase (decarboxylating); obsolete duplicate of rxn00011, rxn31361
Pyruvate + TPP + H+ <=> CO2 + 2-Hydroxyethyl-ThPP
  pyruvate dehydrogenase E1 component alpha subunit, chloroplast, rxn31361; EC 1.2.4.1, 2.2.1.6, 4.1.1.1; KEGG R00014; MetaCyc RXN-12583; also called pyruvate dehydrogenase E1 component alpha subunit; pyruvate:thiamin diphosphate acetaldehydetransferase; pyruvate:thiamin diphosphate acetaldehydetransferase (decarboxylating); obsolete duplicate of rxn00011, rxn31360
Lipoamide + 2-Hydroxyethyl-ThPP <=> TPP + S-Acetyldihydrolipoamide
  Pyruvate dehydrogenase (lipoamide), chloroplast irreversible, rxn34253; EC 1.2.4.1; dG'0 0.4 +/- 0.5 kcal/mol (eQuilibrator); KEGG R03270; also called 2-(alpha-Hydroxyethyl)thiamine diphosphate:lipoamide; 2-oxidoreductase(decarboxylating and acceptor-acetylating); Pyruvate dehydrogenase (lipoamide), irreversible; Pyruvate dehydrogenase (lipoamide)irreversible; obsolete duplicate of rxn02342, rxn31242, rxn34254
Lipoamide + 2-Hydroxyethyl-ThPP <=> TPP + S-Acetyldihydrolipoamide
  Pyruvate dehydrogenase (lipoamide), mitochondrial irreversible, rxn34254; EC 1.2.4.1; dG'0 0.4 +/- 0.5 kcal/mol (eQuilibrator); KEGG R03270; also called 2-(alpha-Hydroxyethyl)thiamine diphosphate:lipoamide; 2-oxidoreductase(decarboxylating and acceptor-acetylating); Pyruvate dehydrogenase (lipoamide), irreversible; Pyruvate dehydrogenase (lipoamide)irreversible; obsolete duplicate of rxn02342, rxn31242, rxn34253
Pyruvate + H+ + Lipoamide <=> CO2 + S-Acetyldihydrolipoamide
  PYRUVATEDECARB-RXN.e, rxn38276; EC 1.2.4.1; KEGG R01699; BiGG PDA1, PDHa; also called Pyruvate dehydrogenase E1 component subunit alpha; acceptor-acetylating); acetyltransferase]-lipoyllysine 2-oxidoreductase (decarboxylating,; pyruvate dehydrogenase E1 component, alpha subunit; obsolete duplicate of rxn01242, rxn28120, rxn30179
Pyruvate + H+ + Pyruvate-dehydrogenase-lipoate <=> CO2 + Pyruvate-dehydrogenase-acetylDHlipoyl
  RXN0-1134.e, rxn38515; EC 1.2.4.1; MetaCyc RXN0-1134; also called MtPDC pyruvate dehydogenase complex); Pyruvate decarboxylase; Pyruvate dehydrogenase; Pyruvate dehydrogenase (lipoamide); obsolete duplicate of rxn25979, rxn28553, rxn28554
2-Oxoglutarate + TPP + H+ <=> CO2 + 3-Carboxy-1-hydroxypropyl-ThPP
  R00621, rxn00441; EC 1.2.4.2; KEGG R00621; also called 2-Oxoglutarate:Thiamin diphosphate 2-oxidoreductase(decarboxylating; 2-oxoglutarate dehydrogenase E1 component, putative / oxoglutarate decarboxylase, putative / alpha-ketoglutaric dehydrogenase, putative; and acceptor-succinylating)
2-Oxoglutarate + H+ + Lipoamide <=> CO2 + S-Succinyldihydrolipoamide
  2-oxoglutarate:[dihydrolipoyllysine-residue succinyltransferase]-lipoyllysine 2-oxidoreductase (decarboxylating, acceptor-succinylating), rxn01243; EC 1.2.4.2; KEGG R01700; BiGG AKGDa, AKGDam; also called 2-oxoglutarate:[dihydrolipoyllysine-residue; oxoglutarate dehydrogenase (lipoamide); succinyltransferase]-lipoyllysine 2-oxidoreductase (decarboxylating,
NAD + CoA + 2-Oxoadipate <=> NADH + CO2 + Glutaryl-CoA
  2-oxoadipate dehydrogenase complex, rxn01418; EC 1.2.4.2, 1.8.1.4, 2.3.1.61; KEGG R01933; MetaCyc 2-KETO-ADIPATE-DEHYDROG-RXN; Rhea 30795, 30796, 30797, 30798
H+ + Lipoamide + 2-Oxoadipate <=> CO2 + S-Glutaryldihydrolipoamide
  2-Oxoadipate:lipoamde 2-oxidoreductase(decarboxylating and, rxn01424; EC 1.2.4.2; also called 2-Oxoadipate:lipoamde 2-oxidoreductase(decarboxylating and acceptor-succinylating); acceptor-succinylating)
Lipoamide + 3-Carboxy-1-hydroxypropyl-ThPP <=> TPP + S-Succinyldihydrolipoamide
  R03316, rxn02376; EC 1.2.4.2; dG'0 -0.3 +/- 0.5 kcal/mol (eQuilibrator); KEGG R03316; also called 2-oxidoreductase(decarboxylating and acceptor-succinylating); 3-Carboxy-1-hydroxypropyl-ThPP:lipoamde
Lipoamide + 2-Oxoadipate <=> CO2 + S-Glutaryldihydrolipoamide-E
  2-Oxoadipate:lipoamde 2-oxidoreductase(decarboxylating and acceptor-succinylating), rxn11955; EC 1.2.4.2; KEGG R01940; also called 2-oxoglutarate dehydrogenase E1 component, putative / oxoglutarate decarboxylase, putative / alpha-ketoglutaric dehydrogenase, putative; not balanced as written (MI:R:1|CI:1)
2-Oxoglutarate + H+ + Oxo-glutarate-dehydrogenase-lipoyl <=> CO2 + Oxo-glutarate-dehydro-suc-DH-lipoyl
  alpha-ketoglutarate dehydrogenase, rxn17746; EC 1.2.4.2; MetaCyc 2OXOGLUTDECARB-RXN; also called 2-ketoglutarate dehydrogenase; 2-oxoglutarate decarboxylation; 2-oxoglutarate dehydrogenase; 2-oxoglutarate: lipoate oxidoreductase
2-Oxoglutarate + H+ + Oxo-glutarate-dehydrogenase-lipoyl <=> CO2 + Oxo-glutarate-dehydro-suc-DH-lipoyl
  alpha-ketoglutarate dehydrogenase, rxn17747; EC 1.2.4.2; MetaCyc 2OXOGLUTDECARB-RXN; also called 2-ketoglutarate dehydrogenase; 2-oxoglutarate decarboxylation; 2-oxoglutarate dehydrogenase; 2-oxoglutarate: lipoate oxidoreductase; obsolete duplicate of rxn17746, rxn27535
2-Oxoglutarate + H+ + Oxo-glutarate-dehydrogenase-lipoyl <=> CO2 + Oxo-glutarate-dehydro-suc-DH-lipoyl
  Oxoglutarate decarboxylase, rxn27535; EC 1.2.4.2; MetaCyc 2OXOGLUTDECARB-RXN; also called 2-ketoglutarate dehydrogenase; 2-oxoglutarate decarboxylation; 2-oxoglutarate dehydrogenase; 2-oxoglutarate: lipoate oxidoreductase; obsolete duplicate of rxn17746, rxn17747
2-Oxoglutarate + SUCB-LIPOATE <=> CO2 + SUCB-S-SUCCINYLDIHYDROLIPOATE
  RXN0-1144.c, rxn28558; EC 1.2.4.2; not balanced as written (CPDFORMERROR)
2-Oxoglutarate + H+ + Lipoamide <=> CO2 + S-Succinyldihydrolipoamide
  oxoglutarate dehydrogenase (lipoamide), rxn30340; EC 1.2.4.2; KEGG R01700; BiGG AKGDa, AKGDam; also called 2-oxoglutarate:[dihydrolipoyllysine-residue; 2-oxoglutarate:[dihydrolipoyllysine-residue succinyltransferase]-lipoyllysine 2-oxidoreductase (decarboxylating, acceptor-succinylating); succinyltransferase]-lipoyllysine 2-oxidoreductase (decarboxylating,; obsolete duplicate of rxn01243, rxn30543
2-Oxoglutarate + H+ + Lipoamide <=> CO2 + S-Succinyldihydrolipoamide
  oxoglutarate dehydrogenase (lipoamide), rxn30543; EC 1.2.4.2; KEGG R01700; BiGG AKGDa, AKGDam; also called 2-oxoglutarate:[dihydrolipoyllysine-residue; 2-oxoglutarate:[dihydrolipoyllysine-residue succinyltransferase]-lipoyllysine 2-oxidoreductase (decarboxylating, acceptor-succinylating); succinyltransferase]-lipoyllysine 2-oxidoreductase (decarboxylating,; obsolete duplicate of rxn01243, rxn30340
2-Oxoglutarate + TPP + H+ <=> CO2 + 3-Carboxy-1-hydroxypropyl-ThPP
  2-oxoglutarate dehydrogenase E1 component, putative / oxoglutarate decarboxylase, putative / alpha-ketoglutaric dehydrogenase, putative, rxn31217; EC 1.2.4.2; KEGG R00621; also called 2-Oxoglutarate:Thiamin diphosphate 2-oxidoreductase(decarboxylating; and acceptor-succinylating); obsolete duplicate of rxn00441
Lipoamide + 2-Oxoadipate <=> CO2 + S-Glutaryldihydrolipoamide-E
  2-oxoglutarate dehydrogenase E1 component, putative / oxoglutarate decarboxylase, putative / alpha-ketoglutaric dehydrogenase, putative, rxn31227; EC 1.2.4.2; KEGG R01940; also called 2-Oxoadipate:lipoamde 2-oxidoreductase(decarboxylating and acceptor-succinylating); not balanced as written (MI:R:1|CI:1); obsolete duplicate of rxn11955
3-Carboxy-1-hydroxypropyl-ThPP + Enzyme N6-(lipoyl)lysine <=> TPP + [Dihydrolipoyllysine-residue succinyltransferase] S-succinyldihydrolipoyllysine
  2-oxoglutarate dehydrogenase E1 component, putative / oxoglutarate decarboxylase, putative / alpha-ketoglutaric dehydrogenase, putative, rxn31243; EC 1.2.4.2; KEGG R03316
NAD + CoA + 2-Oxoadipate <=> NADH + CO2 + Glutaryl-CoA
  2-oxoadipate dehydrogenase complex, rxn33618; EC 1.2.4.2, 1.8.1.4, 2.3.1.61; KEGG R01933; MetaCyc 2-KETO-ADIPATE-DEHYDROG-RXN; Rhea 30795, 30796, 30797, 30798; obsolete duplicate of rxn01418
H+ + 3-Methyl-2-oxobutanoate + Lipoamide <=> CO2 + S-(2-Methylpropionyl)-dihydrolipoamide
  3-methyl-2-oxobutanoate:[dihydrolipoyllysine-residue (2-methylpropanoyl)transferase] lipoyllysine 2-oxidoreductase (decarboxylating, acceptor-2-methylpropanoylating), rxn01244; EC 1.2.4.4; KEGG R01701; BiGG 3M2OBLOXRD; also called (2-methylpropanoyl)transferase] lipoyllysine 2-oxidoreductase; (decarboxylating, acceptor-2-methylpropanoylating); 3-Methyl-2-oxobutanoate:lipoamide oxidoreductase(decarboxylating and acceptor-2-methylpropanoylating); 3-methyl-2-oxobutanoate:[dihydrolipoyllysine-residue
4MOP + Lipoamide <=> CO2 + S-(3-Methylbutanoyl)-dihydrolipoamide-E
  4-methyl-2-oxopentanoate:[dihydrolipoyllysine-residue (2-methylpropanoyl)transferase] lipoyllysine 2-oxidoreductase (decarboxylating, acceptor-2-methylpropanoylating), rxn06031; EC 1.2.4.4; KEGG R01702; also called (2-methylpropanoyl)transferase] lipoyllysine 2-oxidoreductase; (decarboxylating, acceptor-2-methylpropanoylating); 4-methyl-2-oxopentanoate:[dihydrolipoyllysine-residue; not balanced as written (MI:R:1|CI:1)
Lipoamide + 3MOP <=> CO2 + S-(2-Methylbutanoyl)-dihydrolipoamide-E
  (S)-3-Methyl-2-oxopentanoate:[dihydrolipoyllysine-residue (2-methylpropanoyl)transferase] lipoyllysine 2-oxidoreductase (decarboxylating, acceptor-2-methylpropanoylating), rxn06621; EC 1.2.4.4; KEGG R04225; also called (2-methylpropanoyl)transferase] lipoyllysine 2-oxidoreductase; (S)-3-Methyl-2-oxopentanoate:[dihydrolipoyllysine-residue; (decarboxylating, acceptor-2-methylpropanoylating); not balanced as written (MI:R:1|CI:1)
TPP + H+ + 3-Methyl-2-oxobutanoate <=> CO2 + 2-Methyl-1-hydroxypropyl-TPP
  R07599, rxn07430; EC 1.2.4.4; KEGG R07599; also called 3-methyl-2-oxobutanoate dehydrogenase
Lipoamide + 2-Methyl-1-hydroxypropyl-TPP <=> TPP + S-(2-Methylpropionyl)-dihydrolipoamide
  R07600, rxn07431; EC 1.2.4.4; dG'0 -0.9 +/- 0.5 kcal/mol (eQuilibrator); KEGG R07600; also called 3-methyl-2-oxobutanoate dehydrogenase, 2-Methyl-1-hydroxypropyl-ThPP transforming
TPP + H+ + 4MOP <=> CO2 + 3-Methyl-1-hydroxybutyl-TPP
  R07601, rxn07432; EC 1.2.4.4; KEGG R07601; also called 3-methyl-2-oxobutanoate dehydrogenase, 4-Methyl-2-oxopentanoate transforming
Lipoamide + 3-Methyl-1-hydroxybutyl-TPP <=> TPP + H+ + S-(3-Methylbutanoyl)-dihydrolipoamide-E
  R07602, rxn07433; EC 1.2.4.4; KEGG R07602; not balanced as written (MI:R:1|CI:1)
TPP + H+ + 3MOP <=> CO2 + 2-Methyl-1-hydroxybutyl-TPP
  R07603, rxn07434; EC 1.2.4.4; KEGG R07603; also called 3-methyl-2-oxobutanoate dehydrogenase, 3-Methyl-2-oxopentanoate transforming
Lipoamide + 2-Methyl-1-hydroxybutyl-TPP <=> TPP + H+ + S-(2-Methylbutanoyl)-dihydrolipoamide-E
  R07604, rxn07435; EC 1.2.4.4; KEGG R07604; not balanced as written (MI:R:1|CI:1)
H+ + 3-Methyl-2-oxobutanoate + BCAA-dehydrogenase-lipoyl <=> CO2 + BCAA-dehydrogenase-2MP-DH-lipoyl
  2-keto-isovalerate dehydrogenase (lipoamide), rxn17206; EC 1.2.4.4; MetaCyc 1.2.4.4-RXN
H+ + 3-Methyl-2-oxobutanoate + BCAA-dehydrogenase-lipoyl <=> CO2 + BCAA-dehydrogenase-2MP-DH-lipoyl
  2-keto-isovalerate dehydrogenase (lipoamide), rxn17207; EC 1.2.4.4; MetaCyc 1.2.4.4-RXN; obsolete duplicate of rxn17206
H+ + 4MOP + BCAA-dehydrogenase-lipoyl <=> CO2 + BCAA-dehydrogenase-3MB-DH-lipoyl
  4-methyl-2-oxopentanoate dehydrogenase (lipoamide), rxn19992; EC 1.2.4.4; MetaCyc KETOISOCAPROATE-RXN; also called 2-oxoisovalerate dehydrogenase; 3-methyl-2-oxobutanoate dehydrogenase (lipoamide); Branched-chain alpha-keto acid decarboxylase; Branched-chain alpha-keto acid dehydrogenase
H+ + 3MOP + BCAA-dehydrogenase-lipoyl <=> CO2 + BCAA-dehydrogenase-2MB-DH-lipoyl
  3-methyl-2-oxobutanoate dehydrogenase (2-methylpropanoyl-transferring), rxn20203; EC 1.2.4.4; MetaCyc METHYLVALERATE-RXN; also called 2-oxoisocaproate dehydrogenase; 2-oxoisovalerate (lipoate) dehydrogenase; 2-oxoisovalerate dehydrogenase; 3-methyl-2-oxobutanoate dehydrogenase (lipoamide)
H+ + 4MOP + BCAA-dehydrogenase-lipoyl <=> CO2 + BCAA-dehydrogenase-3MB-DH-lipoyl
  Branched-chain alpha-keto acid decarboxylase, rxn27960; EC 1.2.4.4; MetaCyc KETOISOCAPROATE-RXN; also called 2-oxoisovalerate dehydrogenase; 3-methyl-2-oxobutanoate dehydrogenase (lipoamide); 4-methyl-2-oxopentanoate dehydrogenase (lipoamide); Branched-chain alpha-keto acid dehydrogenase; obsolete duplicate of rxn19992
H+ + 3MOP + BCAA-dehydrogenase-lipoyl <=> CO2 + BCAA-dehydrogenase-2MB-DH-lipoyl
  Branched-chain alpha-keto acid decarboxylase, rxn27999; EC 1.2.4.4; MetaCyc METHYLVALERATE-RXN; also called 2-oxoisocaproate dehydrogenase; 2-oxoisovalerate (lipoate) dehydrogenase; 2-oxoisovalerate dehydrogenase; 3-methyl-2-oxobutanoate dehydrogenase (2-methylpropanoyl-transferring); obsolete duplicate of rxn20203
H+ + 3-Methyl-2-oxobutanoate + Lipoamide <=> CO2 + S-(2-Methylpropionyl)-dihydrolipoamide
  3-Methyl-2-oxobutanoate:lipoamide oxidoreductase(decarboxylating and acceptor-2-methylpropanoylating), rxn30541; EC 1.2.4.4; KEGG R01701; BiGG 3M2OBLOXRD; also called (2-methylpropanoyl)transferase] lipoyllysine 2-oxidoreductase; (decarboxylating, acceptor-2-methylpropanoylating); 3-methyl-2-oxobutanoate:[dihydrolipoyllysine-residue; 3-methyl-2-oxobutanoate:[dihydrolipoyllysine-residue (2-methylpropanoyl)transferase] lipoyllysine 2-oxidoreductase (decarboxylating, acceptor-2-methylpropanoylating); obsolete duplicate of rxn01244
H+ + Lipoamide + 3-Methyl-2-oxopentanoate <=> CO2 + S-(2-Methylbutanoyl)-dihydrolipoamide
  2-oxoisovalerate dehydrogenase, putative / 3-methyl-2-oxobutanoate dehydrogenase, putative / branched-chain alpha-keto acid dehydrogenase E1 alpha subunit, putative, rxn31250; EC 1.2.4.4
TPP + H+ + 3-Methyl-2-oxobutanoate <=> CO2 + 2-Methyl-1-hydroxypropyl-TPP
  3-methyl-2-oxobutanoate dehydrogenase, rxn35549; EC 1.2.4.4; KEGG R07599; obsolete duplicate of rxn07430
Lipoamide + 2-Methyl-1-hydroxypropyl-TPP <=> TPP + S-(2-Methylpropionyl)-dihydrolipoamide
  3-methyl-2-oxobutanoate dehydrogenase, 2-Methyl-1-hydroxypropyl-ThPP transforming, rxn35551; EC 1.2.4.4; dG'0 -0.9 +/- 0.5 kcal/mol (eQuilibrator); KEGG R07600; obsolete duplicate of rxn07431
TPP + H+ + 3MOP <=> CO2 + 2-Methyl-1-hydroxybutyl-TPP
  3-methyl-2-oxobutanoate dehydrogenase, 3-Methyl-2-oxopentanoate transforming, rxn35553; EC 1.2.4.4; KEGG R07603; obsolete duplicate of rxn07434
TPP + H+ + 4MOP <=> CO2 + 3-Methyl-1-hydroxybutyl-TPP
  3-methyl-2-oxobutanoate dehydrogenase, 4-Methyl-2-oxopentanoate transforming, rxn35554; EC 1.2.4.4; KEGG R07601; obsolete duplicate of rxn07432